Organism: Homo sapiens

Receptors in cell-cell communication lists:
- LY6G6C (Lymphocyte antigen 6 complex locus protein G6c): listed by LRdb, OmniPath ligrecextra
- SLC16A4 (Probable monocarboxylate transporter 5): listed by LRdb, OmniPath ligrecextra

Ligand: PIK3CD-AS1
Protein name: Putative uncharacterized protein PIK3CD-AS1